A KEGG ortholog group

Functional classification:
  KEGG Orthology (KO) > Not Included in Pathway or Brite > Unclassified: genetic information processing > Viral proteins

Name of this ortholog: Autographiviridae HNH endonuclease
KEGG ortholog K27329
